er-xian decoction
Rattus norvegicus, Comparative Toxicogenomics Database, MeSH C517980

Interactions in context:
- er-xian decoction inhibits the reaction [Cisplatin results in increased expression of AGER protein] (PMID 36567042)
- er-xian decoction inhibits the reaction [Cisplatin results in decreased expression of AMH protein] (PMID 36567042)
- er-xian decoction inhibits the reaction [Cisplatin results in increased expression of BAX protein] (PMID 36567042)
- er-xian decoction inhibits the reaction [Cisplatin results in decreased expression of BCL2 protein] (PMID 36567042)
- er-xian decoction inhibits the reaction [Cisplatin results in increased expression of CASP3 protein] (PMID 36567042)
- er-xian decoction inhibits the reaction [Cisplatin results in increased expression of CDKN1A protein] (PMID 36567042)
- er-xian decoction inhibits the reaction [Cisplatin results in increased expression of CDKN2A protein] (PMID 36567042)
- er-xian decoction inhibits the reaction [Cisplatin results in increased expression of FSHB protein] (PMID 36567042)
- er-xian decoction inhibits the reaction [Cisplatin results in increased expression of LHB protein] (PMID 36567042)
- er-xian decoction inhibits the reaction [Cisplatin results in increased expression of LMNA protein] (PMID 36567042)
- er-xian decoction inhibits the reaction [Cisplatin results in increased expression of PIK3R1 protein] (PMID 36567042)
- er-xian decoction inhibits the reaction [Cisplatin results in increased expression of TP53 protein] (PMID 36567042)

Effects on cell and tissue processes:
- er-xian decoction inhibits the reaction [Cisplatin results in increased apoptotic process], in Granulosa Cells (PMID 36567042)
- er-xian decoction inhibits the reaction [Cisplatin results in increased apoptotic process], in Theca Cells (PMID 36567042)
- er-xian decoction inhibits the reaction [[Cisplatin affects ATP metabolic process] which results in decreased abundance of Adenosine Triphosphate], in Ovary (PMID 36567042)
- er-xian decoction inhibits the reaction [Cisplatin affects estrous cycle], in Vagina (PMID 36567042)
- er-xian decoction inhibits the reaction [[Cisplatin results in increased lipid oxidation] which results in increased abundance of Malondialdehyde], in Ovary (PMID 36567042)
- er-xian decoction inhibits the reaction [[Cisplatin affects ovarian follicle development] which results in increased ovarian follicle atresia], in Ovarian Follicle (PMID 36567042)
